Growth factors, insulin, nutrients and energy status regulate the activation of the PI3K/Akt/mTOR signaling network
Targeting the PI3-kinase/Akt/mTOR Signaling Pathway. Burhan Hassan, et al. Surg Oncol Clin N Am. ;22(4):10.1016/j.soc.2013.06.008. PMC3811932, Figure 1

Growth factors, insulin, nutrients and energy status regulate the activation of the PI3K/Akt/mTOR signaling network. Protein synthesis, cell growth and proliferation, and metabolic functions are regulated by downstream effectors of the pathway, such as 4E-BP1 and S6K. Boxes indicate therapies targeting the pathway. Arrows represent activation and bars represent inhibition. Abbreviations: 4E-BP1, eukaryotic translation initiation factor 4E-binding protein 1; AMPK, adenosine monophosphate-activated protein kinase; ASK1, apoptosis signalregulating kinase 1; ATP, adenosine-5’-triphosphate; BAD, BCL2-associated agonist of cell death; FKBP-12, FK506-binding protein, 12 kD; FoxO, forkhead box O; GDP, guanosine diphosphate; GSK3, glycogen synthase kinase 3; GTP, guanosine-5’-triphosphate; IRS1, insulin receptor substrate 1; MAP4K3, mitogen-activated protein kinase kinase kinase kinase 3; mLST8, mTOR associated protein, LST8 homolog; mTOR, mammalian target of rapamycin; mTORC1, mTOR complex 1; mTORC2, mTOR complex 2; PDK-1, phosphoinositide-dependent kinase 1; PI3K, phosphatidylinositol 3-kinase; PIP2, phosphatidylinositol (,) biphosphate; PIP3, phosphatidylinositol (,,) triphosphate; PRAS40, proline-rich Akt1 substrate 40; PTEN, phosphatase and tensin homolog deleted from chromosome 10; Rheb, Ras homolog enriched in brain; RTK, receptor tyrosine kinase; S6K, ribosomal protein S6 kinase; SIN1, stress-activated mitogen-activated protein kinase associated protein 1; TSC1, tuberous sclerosis complex 1; TSC2, tuberous sclerosis complex 2.

Candidate Homo sapiens genes, from OCR of the figure and alias matching: PDK1, IRS1, MAP4K3, PTEN, TSC1, TSC2, MTOR, RHEB, BAD, RICTOR, MLST8
